Curated chemical-gene interactions, Comparative Toxicogenomics Database
Organism: Alligator mississippiensis

Interactions in context:
- the compound inhibits the reaction [Estradiol binds to ESR1 protein] (PMID 9118873)
- the compound inhibits the reaction [Promegestone binds to PGR protein] (PMID 9118873)

Compound: cyanazine (MeSH C007168)
